RHEA:46620: (9Z,12Z,15Z)-octadecatrienoyl-CoA + cholesterol = (9Z,12Z,15Z-octadecatrienoyl)-cholesterol + CoA

Left side:
- (9Z,12Z,15Z)-octadecatrienoyl-CoA [α-linolenoyl-CoA(4−)]: CHEBI:74034; formula C39H60N7O17P3S, charge -4; SMILES CC/C=C\C/C=C\C/C=C\CCCCCCCC(=O)SCCNC(=O)CCNC(=O)[C@H](O)C(C)(C)COP(=O)([O-])OP(=O)([O-])OC[C@H]1O[C@@H](n2cnc3c(N)ncnc32)[C@H](O)[C@@H]1OP(=O)([O-])[O-]
- cholesterol: CHEBI:16113; formula C27H46O, charge 0; SMILES CC(C)CCC[C@@H](C)[C@H]1CC[C@H]2[C@@H]3CC=C4C[C@@H](O)CC[C@]4(C)[C@H]3CC[C@]12C
Right side:
- (9Z,12Z,15Z-octadecatrienoyl)-cholesterol [cholesteryl linolenate]: CHEBI:84341; formula C45H74O2, charge 0; SMILES CC/C=C\C/C=C\C/C=C\CCCCCCCC(=O)O[C@H]1CC[C@@]2(C)C(=CC[C@H]3[C@@H]4CC[C@H]([C@H](C)CCCC(C)C)[C@@]4(C)CC[C@@H]32)C1
- CoA [coenzyme A(4−)]: CHEBI:57287; formula C21H32N7O16P3S, charge -4; SMILES CC(C)(COP(=O)([O-])OP(=O)([O-])OC[C@H]1O[C@@H](n2cnc3c(N)ncnc32)[C@H](O)[C@@H]1OP(=O)([O-])[O-])[C@@H](O)C(=O)NCCC(=O)NCCS
Reaction SMILES (left to right): CC/C=C\C/C=C\C/C=C\CCCCCCCC(=O)SCCNC(=O)CCNC(=O)[C@H](O)C(C)(C)COP(=O)([O-])OP(=O)([O-])OC[C@H]1O[C@@H](N2C=NC3=C2N=CN=C3N)[C@H](O)[C@@H]1OP(=O)([O-])[O-].[H][C@@]12C/C=C3/C[C@@H](O)CC[C@]3(C)[C@@]1([H])CC[C@@]1(C)[C@@]2([H])CC[C@]1([H])[C@H](C)CCCC(C)C>>[H][C@@]12C/C=C3/C[C@@H](OC(=O)CCCCCCC/C=C\C/C=C\C/C=C\CC)CC[C@]3(C)[C@@]1([H])CC[C@@]1(C)[C@@]2([H])CC[C@]1([H])[C@H](C)CCCC(C)C.CC(C)(COP(=O)([O-])OP(=O)([O-])OC[C@H]1O[C@@H](N2C=NC3=C2N=CN=C3N)[C@H](O)[C@@H]1OP(=O)([O-])[O-])[C@@H](O)C(=O)NCCC(=O)NCCS
Status: approved, chemically balanced.
Gene Ontology function: GO:0034736 cholesterol O-acyltransferase activity
Specific form of: an acyl-CoA + cholesterol = a cholesterol ester + CoA (RHEA:17729)

Enzymes curated in Swiss-Prot (4 proteins, 4 organisms):
- Homo sapiens (Human): SOAT2, Sterol O-acyltransferase 2 (O75908; physiological direction left-to-right; experimental; PMID:11294643)
- Chlorocebus aethiops (Green monkey) (Cercopithecus aethiops): SOAT2, Sterol O-acyltransferase 2 (O77759; physiological direction left-to-right; by similarity)
- Mus musculus (Mouse): Soat2, Sterol O-acyltransferase 2 (O88908; physiological direction left-to-right; by similarity)
- Rattus norvegicus (Rat): Soat2, Sterol O-acyltransferase 2 (Q7TQM4; physiological direction left-to-right; by similarity)

Literature: PMID:11294643
